L-lysine biosynthesis via DAP pathway in Methanococcus maripaludis (strain DSM 14266 / JCM 13030 / NBRC 101832 / S2 / LL)

Class: Amino-acid biosynthesis

Sub-pathway: (S)-tetrahydrodipicolinate from L-aspartate
Step 3 of 4: 4-hydroxy-tetrahydrodipicolinate synthase, gene dapA (MMP0576), UniProt Q6LZP8, EC 4.3.3.7
  L-aspartate 4-semialdehyde + pyruvate = (2S,4S)-4-hydroxy-2,3,4,5-tetrahydrodipicolinate + H2O + H(+) [RHEA:34171]
  Location: Cytoplasm
  Evidence for the pathway: by sequence model
Step 4 of 4: 4-hydroxy-tetrahydrodipicolinate reductase, gene dapB (MMP0923), UniProt Q6LYR5, EC 1.17.1.8
  (S)-2,3,4,5-tetrahydrodipicolinate + NAD(+) + H2O = (2S,4S)-4-hydroxy-2,3,4,5-tetrahydrodipicolinate + NADH + H(+) [RHEA:35323]
  (S)-2,3,4,5-tetrahydrodipicolinate + NADP(+) + H2O = (2S,4S)-4-hydroxy-2,3,4,5-tetrahydrodipicolinate + NADPH + H(+) [RHEA:35331]
  Location: Cytoplasm
  Function: Catalyzes the conversion of 4-hydroxy-tetrahydrodipicolinate (HTPA) to tetrahydrodipicolinate.
  Evidence for the pathway: by sequence model

Sub-pathway: LL-2,6-diaminopimelate from (S)-tetrahydrodipicolinate (aminotransferase route)
Step 1 of 1: LL-diaminopimelate aminotransferase, gene dapL (MMP1527), UniProt Q6LX26, EC 2.6.1.83
  (2S,6S)-2,6-diaminopimelate + 2-oxoglutarate = (S)-2,3,4,5-tetrahydrodipicolinate + L-glutamate + H2O + H(+) [RHEA:23988]
  Cofactors: pyridoxal 5'-phosphate
  Location: Cytoplasm
  Function: Involved in the synthesis of meso-diaminopimelate (m-DAP or DL-DAP), required for both lysine and peptidoglycan biosynthesis. Catalyzes the direct conversion of tetrahydrodipicolinate to LL-diaminopimelate.
  Evidence for the pathway: curator inference

Sub-pathway: DL-2,6-diaminopimelate from LL-2,6-diaminopimelate
Step 1 of 1: Diaminopimelate epimerase, gene dapF (MMP0917), UniProt Q6LYS1, EC 5.1.1.7
  (2S,6S)-2,6-diaminopimelate = meso-2,6-diaminopimelate [RHEA:15393]
  Location: Cytoplasm
  Evidence for the pathway: by sequence model
